membrane fusion protein, multidrug efflux system
KEGG ortholog K18901
Symbol: bpeE

Modules
- Multidrug resistance, efflux pump BpeEF-OprC (M00698)

Functional classification
- KEGG Orthology (KO) > Brite Hierarchies > Protein families: signaling and cellular processes > Transporters
- KEGG Orthology (KO) > Brite Hierarchies > Protein families: signaling and cellular processes > Antimicrobial resistance genes
- Transporters > Other transporters > Accessory factors involved in transport
- Antimicrobial resistance genes > Gene sets > Multipdrug resistance modules > Multidrug resistance, efflux pump BpeEF-OprC

Cross-references
- COG: COG0845
- TC: 8.A.1 2.A.6.2

References
- Kumar A et al. Method for regulated expression of single-copy efflux pump genes in a surrogate Pseudomonas aeruginosa strain: identification of the BpeEF-OprC chloramphenicol and trimethoprim efflux pump of Burkholderia pseudomallei 1026b. Antimicrob Agents Chemother 50:3460-3 (2006) PMID:17005832
